# PuuR regulon

Organism: Thermotoga neapolitana DSM 4359
Source: RegPrecise 3
Regulator type: Transcription factor
Size: 3 genes in 1 operons
Method: comparative genomics reconstruction; positions are relative to the first gene's start codon

Regulated operons:
Operon puuR-speD-speE
  Sites: ATGTCTGTGATACTGAACAA at -22 (score 4.8); TTGTCAACTATAGTGGTCAA at 0 (score 6.4)
  puuR (CTN_0001): Predicted transcriptional regulator of spermidine biosynthesis, Xre family
  speD (CTN_0002): S-adenosylmethionine decarboxylase proenzyme (EC 4.1.1.50), prokaryotic class 1B
  speE (CTN_0003): Spermidine synthase (EC 2.5.1.16)

Biological process: Spermidine biosynthesis
Effector: Putrescine
Regulator family: XRE
Regulator locus tag: CTN_0001
Regulog: PuuR - Thermotogales
